Intermediates of tricarboxylic acid pathway (TCA)
Effects of microgravity on osteoblast mitochondria: a proteomic and metabolomics profile. Anna Michaletti, et al. Sci Rep. 2017;7:15376. PMC5684136, F5

Intermediates of tricarboxylic acid pathway (TCA). Variation in the levels of metabolic intermediates in Kreb’s cycle. It was interrupted at succinate production with a decrease in fumarate and malate levels, and down-regulation of FUMH, MDHM and succinate dehydrogenase enzymes (black arrow). Values are mean ± SD (n = 9) of normogravity (white columns) and microgravity (black columns) metabolites. Statistical significance was indicated by *p < 0.05; **p < 0.01; ***p < 0.001.
